Pathway figure: Structures of the alkanesulfonate monooxygenase MsuD provide insight into C–S bond cleavage, substrate scope, and an unexpected role for the tetramer
Paper: Structures of the alkanesulfonate monooxygenase MsuD provide insight into C–S bond cleavage, substrate scope, and an unexpected role for the tetramer. Jeremy J.M. Liew, et al. J Biol Chem. 2021 Jul;297(1):100823. PMC8234197, F1

Caption: Bacterial sulfur assimilation of dimethyl sulfone and methanesulfonate.A, the cycling of atmospheric sulfur is depicted. Oxidation products of dimethylsulfide (DMS) include dimethyl sulfoxide (DMSO), dimethyl sulfone (DMSO2), methanesulfinic acid (MSIA), methanesulfonic acid (MSA), sulfur dioxide (SO2), and sulfate (SO42−). Pseudomonads can intracellularly convert DMSO2 into methanesulfinate (MSI−), methanesulfonate (MS−), and, finally, sulfite. Transporters for DMSO2 have yet to be characterized. Under sulfate-rich conditions, sulfate is reduced to sulfite and subsequently sulfide (S2−) for biosynthetic reactions. Representation created with BioRender.com. B, representative gene clusters for utilization of DMSO2 from P. fluorescens Pf0-1, P. aeruginosa PAO1, and P. putida KT2440 include three monooxygenases, sfnG, msuC, and msuD, and the oxidoreductases msuE or sfnF. Monooxygenases that break C–S bonds are in red, monooxygenases that form S–O bonds are in cyan, NADH:FMN oxidoreductases are in yellow, transcriptional regulators are in pink, and proteins of unknown function are in light blue. Initial studies of the sfn operon were reported for the genetically intractable P. putida DS1 (, ); therefore, P. putida KT2440 was used for alignment. The sfn operon in P. putida contains the uncharacterized sfnAB pair (), which is separated by predicted ABC transporters and a hypothetical protein (represented as a jagged line); however, sfnG is a stand-alone gene within P. aeruginosa PAO1 () and P. fluorescens Pf0-1. The msu operon groups with sfnR, or sfnR1 and sfnR2 in P. aeruginosa (sfnR2 omitted from alignment) (). Gene information is in . C, the sulfur assimilation pathway of P. fluorescens converts DMSO2 into sulfite. The NADH:FMN oxidoreductase MsuE is required to produce FMNH− for SfnG, MsuC, and MsuD; however, MsuE is shown only for the MsuD reaction for clarity.
